MNXR195169: laccase

Reaction: methyl syringate + O2 = Acceptor + 2 H2O
Not balanced or not checked.
Compounds:
- methyl syringate (MNXM157906; chebi:45820), C10H12O5, charge 0, SMILES COC(=O)C1=CC(OC)=C(O)C(OC)=C1
- O2 (MNXM735438; chebi:15379), O2, charge 0, SMILES O=O
- Acceptor (MNXM8975; keggC:C00028)
- H2O (WATER; mnx:WATER), H2O, charge 0, SMILES [H]O[H]
EC numbers: 1.10.3.2 (laccase)

The same reaction in each source database:
- SABIO-RK 15785: O2 + Methyl syringate = 2 H2O + Oxidized donor
